spermine biosynthesis

Organism: Arabidopsis thaliana
Source: AraCyc 15.0

Identifier: ARGSPECAT-PWY
Pathway class: Amine and Polyamine Biosynthesis
Part of: superpathway of polyamine biosynthesis
Linked pathways: spermidine -> spermidine biosynthesis I
Evidence: experimental
References: PMID 12782327, 12220656

Summary:
General Information:

The polyamines (the most common of which are putrescine, spermidine and spermine) are a group of positively charged organic polycations that are involved in many biological processes, including binding to nucleic acids, stabilizing membranes, and stimulating several enzymes. In plants, polyamines have been involved in senescence and morphogenesis [PMID 11537482]. Their specific molecular functions in vivo are however not yet fully understood. putrescine and spermidine are found in all life forms, and spermine is found mostly in eukaryotes.

spermine is formed by the addition of a propylamine moiety to spermidine, catalyzed by an aminopropyltransferase termed spermine synthase. The propylamine group is transferred from S-adenosyl 3-(methylthio)propylamine, which is produced by the action of the pyruvoyl-containing enzyme adenosylmethionine decarboxylase. The other product of the aminopropyltransferase reaction is S-methyl-5'-thioadenosine (MTA), which is recycled back to L-methionine.

Reactions in order:
1. S-adenosyl-L-methionine + H+ => CO2 + S-adenosyl 3-(methylthio)propylamine (EC 4.1.1.50; SAMDECARB-RXN)
   enzyme: adenosylmethionine decarboxylase, encoded by AT3G25570.1, AT5G18930.1, AT5G15950.1, AT3G17717.1; evidence: computational
   enzyme: adenosylmethionine decarboxylase, encoded by SAMDC (AT3G02470.1); Km S-adenosyl-L-methionine 23.1 µM; evidence: experimental, PMID 10578049
2. spermidine + S-adenosyl 3-(methylthio)propylamine => H+ + spermine + S-methyl-5'-thioadenosine (EC 2.5.1.22; SPERMINE-SYNTHASE-RXN)
   enzyme: spermine synthase, encoded by SPDS3 (AT5G53120.6); evidence: experimental, PMID 12220656
   enzyme: spermine synthase, encoded by ACL5 (AT5G19530.1); evidence: experimental, PMID 10944107

Genes (7): AT3G25570, BUD2, AT5G15950, AT3G17717, SAMDC, SPDS3, ACL5
